# hsa-miR-371b-5p

Organism: Mus musculus
Source: miRTarBase
Content: experimentally tested microRNA to target interactions; genes are those of the organism named

Weak evidence from HITS-CLIP聽, PMID 24038734 (1):
Dhodh
